MNXR101210: LPS2 18 0 18 1

Reaction: (9Z)-octadecenoate + Monoacylglycerol 2 (homo sapiens C18:0) cytosol = Dag hs 18 0 18 1 + H2O
Not balanced or not checked.
Compounds:
- (9Z)-octadecenoate (MNXM1364393; chebi:30823), C18H33O2, charge -1, SMILES CCCCCCCC/C=C\CCCCCCCC(=O)[O-]
- Monoacylglycerol 2 (homo sapiens C18:0) cytosol (MNXM146592; biggM:mag_hs_18_0)
- Dag hs 18 0 18 1 (MNXM146136; biggM:dag_hs_18_0_18_1)
- H2O (WATER; mnx:WATER), H2O, charge 0, SMILES [H]O[H]

The same reaction in each source database:
- BiGG LPS2_18_0_18_1 (LPS2 18 0 18 1): H+ + Octadecenoate (n-C18:1) + Monoacylglycerol 2 (homo sapiens C18:0) cytosol = H2O H2O + Dag hs 18 0 18 1[c]
